ic_1306: Threonine and Lysine Metabolism
Organism: Escherichia coli CFT073
19 reactions and 19 genes.

1. Aspartate kinase, EC 2.7.2.4
   L-Aspartate + ATP <=> 4-Phospho-L-aspartate + ADP  (cytosol)
   Genes: C_RS00015 or C_RS23125 or C_RS23645
   Rhea 23779, 23777; KEGG R00480; MetaNetX MNXR96085

2. Aspartate-semialdehyde dehydrogenase, EC 1.2.1.11
   L-Aspartate 4-semialdehyde + NADP+ + Phosphate <=> 4-Phospho-L-aspartate + H+ + NADPH  (cytosol)
   Genes: C_RS19975
   Rhea 24285, 24284; KEGG R02291; MetaNetX MNXR96039

3. L-allo-threonine dehydrogenase, EC 1.1.1.381
   L-Allo-threonine + NADP+ <=> L-2-Amino-3-oxobutanoate + H+ + NADPH  (cytosol)
   Genes: C_RS09260
   Rhea 30057, 30058; KEGG R10851; MetaNetX MNXR96121

4. L-2-amino-3-oxobutanoate decarboxylation (spontaneous), EC 1.1.1.381
   L-2-Amino-3-oxobutanoate + H+ => Aminoacetone + CO2  (cytosol)
   Genes: none (spontaneous)
   Rhea 25654, 25655; KEGG R03758; MetaNetX MNXR95851

5. Aminopropanol dehydrogenase reversible, EC 2.3.1.37, 1.1.1.75
   Aminoacetone + H+ + NADH <=> 1-Aminopropan-2-ol + NAD+  (cytosol)
   Genes: gldA [C_RS23180]
   Rhea 16520, 16519; KEGG R03759; MetaNetX MNXR95894

6. Homoserine dehydrogenase (NADPH), EC 1.1.1.3
   L-Homoserine + NADP+ <=> L-Aspartate 4-semialdehyde + H+ + NADPH  (cytosol)
   Genes: C_RS23125 or C_RS00015
   Rhea 15761, 15764; KEGG R01775; MetaNetX MNXR100734

7. Dihydrodipicolinate synthase
   L-Aspartate 4-semialdehyde + Pyruvate => 2,3-Dihydrodipicolinate + 2 H2O + H+  (cytosol)
   Genes: C_RS14285
   Rhea 14846, 14848; MetaNetX MNXR125801

8. Dihydrodipicolinate reductase (NADPH), EC 1.3.1.26
   2,3-Dihydrodipicolinate + H+ + NADPH => NADP+ + 2,3,4,5-Tetrahydrodipicolinate  (cytosol)
   Genes: C_RS00170
   MetaNetX MNXR134418

9. Tetrahydrodipicolinate succinylase, EC 2.3.1.117
   H2O + Succinyl-CoA + 2,3,4,5-Tetrahydrodipicolinate => CoA + N-Succinyl-2-L-amino-6-oxoheptanedioate  (cytosol)
   Genes: C_RS00930
   Rhea 17325, 17327; KEGG R04365; MetaNetX MNXR104806

10. Succinyldiaminopimelate transaminase, EC 2.6.1.17
   2-Oxoglutarate + N-Succinyl-LL-2,6-diaminoheptanedioate <=> L-Glutamate + N-Succinyl-2-L-amino-6-oxoheptanedioate  (cytosol)
   Genes: C_RS19580
   Rhea 11960, 11961; KEGG R04475; MetaNetX MNXR104301

11. Homoserine kinase, EC 2.7.1.39
   ATP + L-Homoserine => ADP + H+ + O-Phospho-L-homoserine  (cytosol)
   Genes: C_RS00020
   Rhea 13985, 13987; KEGG R01771; MetaNetX MNXR100737

12. Threonine synthase, EC 4.2.3.1
   H2O + O-Phospho-L-homoserine => Phosphate + L-Threonine  (cytosol)
   Genes: C_RS00025
   Rhea 10842, 10841; KEGG R01466; MetaNetX MNXR104846

13. Threonine aldolase, EC 4.1.2.5, 4.1.2.48
   L-Threonine => Acetaldehyde + Glycine  (cytosol)
   Genes: C_RS14580 or C_RS04750
   Rhea 19625, 19626; KEGG R00751; MetaNetX MNXR104833

14. Succinyl-diaminopimelate desuccinylase, EC 3.5.1.18
   H2O + N-Succinyl-LL-2,6-diaminoheptanedioate => LL-2,6-Diaminoheptanedioate + Succinate  (cytosol)
   Genes: C_RS14245
   Rhea 22611, 22608; KEGG R02734; MetaNetX MNXR104300

15. Diaminopimelate epimerase, EC 5.1.1.7
   LL-2,6-Diaminoheptanedioate <=> Meso-2,6-Diaminoheptanedioate  (cytosol)
   Genes: C_RS22345
   Rhea 15396, 15395; KEGG R02735; MetaNetX MNXR97143

16. Diaminopimelate decarboxylase, EC 4.1.1.20
   Meso-2,6-Diaminoheptanedioate + H+ => CO2 + L-Lysine  (cytosol)
   Genes: C_RS16305
   Rhea 15101, 15104; KEGG R00451; MetaNetX MNXR97141

17. Lysine decarboxylase, EC 4.1.1.18
   H+ + L-Lysine => 1,5-Diaminopentane + CO2  (cytosol)
   Genes: C_RS01030
   Rhea 22353, 22354; KEGG R00462; MetaNetX MNXR101256

18. L-allo-Threonine Aldolase
   L-Allo-threonine => Acetaldehyde + Glycine  (cytosol)
   Genes: C_RS14580 or C_RS04750

19. Phospho-L-threonine phosphatase (periplasmic), EC 3.1.3
   H2O + L-Threonine O-3-phosphate => Phosphate + L-Threonine  (periplasm)
   Genes: C_RS23880
   Rhea 30582, 30580; MetaNetX MNXR103332

Genes: gldA, C_RS19975, C_RS00015, C_RS23125, C_RS23645, C_RS09260, C_RS16305, C_RS22345, C_RS00170, C_RS14285, C_RS00020, C_RS01030, C_RS19580, C_RS14245, C_RS00025, C_RS14580, C_RS04750, C_RS00930, C_RS23880